# Organic cation transporter 2
Class: transporter
Family: Organic cation transporters (OCT)
Genes: human SLC22A2; mouse Slc22a2; rat Slc22a2

Ligands:
- decynium 22 (inhibitor, inhibition; pKi 7.0; human; PMID 9260930)